11-beta-Hydroxylase Deficiency (CYP11B1)
Source: PathBank, through Pathway Commons. Organism: Homo sapiens.
The pairs below are inferred automatically from reactions and complexes. Any citations are for those, not for the pair itself.

Relations between its molecules:
AKR1C4 catalyses a step that precedes the step catalysed by AKR1D1 [PMID 18624455, 21570127].
AKR1D1 catalyses a step that precedes the step catalysed by AKR1C4 [PMID 7508385, 11158055, 12543708, 12604236, 18624455].
CYP11A1 catalyses a step that precedes the step catalysed by CYP17A1.
CYP11B1 catalyses a step that precedes the step catalysed by CYP11B2.
CYP17A1 catalyses a step that precedes the step catalysed by CYP11A1; CYP21A2 [PMID 1864962, 3038528, 3487786, 7893148, 10406467, 16541276 and 3 more]; HSD3B1 [PMID 1944309, 2243100, 2770297, 9536209, 9931027, 10406467 and 15 more].
CYP21A2 catalyses a step that precedes the step catalysed by CYP17A1, HSD11B2, HSD3B1, HSD3B2.
HSD3B1 catalyses a step that precedes the step catalysed by CYP17A1 [PMID 1714904, 1944309, 2243100, 2770297, 2843762, 8550762 and 8 more]; CYP21A2 [PMID 1496017, 1864962, 1944309, 2243100, 2770297, 3038528 and 6 more].
HSD3B2 catalyses a step that precedes the step catalysed by HSD11B2.
Each of Dihydrocortisol, 5beta-dihydroaldosterone is consumed under control of AKR1C4, AKR1D1.
Each of 3a,21-Dihydroxy-5b-pregnane-11,20-dione, 11b,21-Dihydroxy-5b-pregnane-3,20-dione, tetrahydrocortisol, Urocortisone is consumed under control of AKR1C4.
11b,17a,21-Trihydroxypreg-nenolone is consumed under control of HSD3B2.
Each of 11b-Hydroxyprogesterone, dioxygen is consumed under control of CYP21A2.
Each of 21-Deoxycortisol, electron donor is consumed under control of CYP17A1, CYP21A2.
Each of (20R,22R)-20,22-dihydroxycholesterol, 22b-Hydroxycholesterol, (20R)-17alpha,20-dihydroxycholesterol is consumed under control of CYP11A1.
20-hydroxycholesterol is consumed under control of CYP11A1, CYP17A1.
acceptor is consumed under control of CYP17A1.
Each of NAD(+), 21-hydroxypregnenolone is consumed under control of HSD3B1.
cholesterol is consumed under control of CYP11A1 [PMID 3024157, 9578606, 10888668, 11226075, 16054388, 16199348 and 2 more].
18-hydroxycorticosterone is consumed under control of CYP11B2 [PMID 1594605, 2256920, 2592361, 9177280, 9360501, 9625333 and 2 more].
pregnenolone is consumed under control of CYP17A1 [PMID 1714904, 2843762, 7893148, 8550762, 9326943, 9435441 and 14 more]; CYP21A2; HSD3B1 [PMID 1944309, 2243100, 2770297, 12832414, 16023337, 16054388].
corticosterone is consumed under control of CYP11B1, HSD11B2.
cortisone is consumed under control of AKR1D1 [PMID 25500266].
11-deoxycorticosterone is consumed under control of CYP11B1 [PMID 11196410, 16054388].
progesterone is consumed under control of AKR1D1 [PMID 18624455, 30928400]; CYP11B2; CYP17A1 [PMID 1714904, 2843762, 7893148, 8550762, 9326943, 9435441 and 12 more]; CYP21A2 [PMID 1496017, 1864962, 3038528, 3267225, 3487786, 8518786 and 7 more].
3alpha-hydroxy-5beta-pregnan-20-one is consumed under control of AKR1C4 [PMID 12604236].
17alpha-hydroxyprogesterone is consumed under control of CYP11B1; CYP21A2 [PMID 1864962, 3038528, 3487786, 16541276, 18381579, 18381580 and 1 more].
cortisol is consumed under control of AKR1D1 [PMID 21276783, 30928400]; HSD11B2 [PMID 1885595, 2889032, 7859916, 11673786, 15466942, 17515840 and 3 more]; HSD3B2.
17,21-dihydroxy-5beta-pregnane-3,11,20-trione is consumed under control of AKR1C4 [PMID 8543560]; AKR1D1.
17alpha,21-dihydroxypregnenolone is consumed under control of CYP11B1, CYP21A2, HSD3B1.
11-deoxycortisol is consumed under control of CYP11B1 [PMID 1594605, 1741400, 2022736, 2592361, 8506298, 8768848 and 8 more].
17alpha-hydroxypregnenolone is consumed under control of CYP21A2; HSD3B1 [PMID 1944309, 2243100, 2770297, 12205101, 12832414].
5alpha-pregnane-3,20-dione is consumed under control of AKR1C4 [PMID 7382504, 10998348, 12604236]; AKR1D1.
Tetrahydrocorticosterone is consumed under control of AKR1C4, HSD11B1.
Dihydrocortisol is used to produce cortisol, tetrahydrocortisol.
Each of 3a,21-Dihydroxy-5b-pregnane-11,20-dione, 11-dehydrocorticosterone is used to produce 21-Hydroxy-5b-pregnane-3,11,20-trione.
11b,17a,21-Trihydroxypreg-nenolone is used to produce cortisol.
11b,21-Dihydroxy-5b-pregnane-3,20-dione is used to produce Tetrahydrocorticosterone.
11b-Hydroxyprogesterone is used to produce acceptor, corticosterone.
21-Deoxycortisol is used to produce 11b-Hydroxyprogesterone, acceptor, cortisol, electron donor.
(20R,22R)-20,22-dihydroxycholesterol is used to produce 4-methylpentanal, pregnenolone [PMID 3024157, 9578606, 21636783].
20-hydroxycholesterol is used to produce (20R)-17alpha,20-dihydroxycholesterol, (20R,22R)-20,22-dihydroxycholesterol.
electron donor is used to produce 11-deoxycorticosterone, 11-deoxycortisol, 17alpha-hydroxypregnenolone, 17alpha-hydroxyprogesterone, 21-hydroxypregnenolone, acceptor, corticosterone, cortisol, water.
acceptor is used to produce 11b-Hydroxyprogesterone, electron donor.
dioxygen is used to produce 11-deoxycorticosterone, acceptor, water.
NAD(+) is used to produce NADH, hydron, progesterone.
cholesterol is used to produce 20-hydroxycholesterol [PMID 1525048]; 22b-Hydroxycholesterol.
18-hydroxycorticosterone is used to produce aldosterone [PMID 2256920, 2592361].
pregnenolone is used to produce 21-hydroxypregnenolone, NADH, acceptor, hydron; progesterone [PMID 16023337]; 17alpha-hydroxypregnenolone [PMID 7893148, 10406467].
corticosterone is used to produce 11-dehydrocorticosterone, 11b,21-Dihydroxy-5b-pregnane-3,20-dione; 18-hydroxycorticosterone [PMID 2256920, 2592361].
Each of cortisone, Urocortisone is used to produce 17,21-dihydroxy-5beta-pregnane-3,11,20-trione.
11-deoxycorticosterone is used to produce corticosterone [PMID 1741400, 2592361].
progesterone is used to produce 11b-Hydroxyprogesterone, 5alpha-pregnane-3,20-dione, acceptor, water; 11-deoxycorticosterone [PMID 3038528, 3487786, 16541276, 18381579, 18381580]; 17alpha-hydroxyprogesterone [PMID 7893148, 10406467].
3alpha-hydroxy-5beta-pregnan-20-one is used to produce 5alpha-pregnane-3,20-dione.
17alpha-hydroxyprogesterone is used to produce 21-Deoxycortisol, acceptor; 11-deoxycortisol [PMID 3038528, 3487786, 16541276, 18381579, 18381580].
cortisol is used to produce 11b,17a,21-Trihydroxypreg-nenolone, Dihydrocortisol; cortisone [PMID 1885595, 2889032, 7859916, 11673786, 15466942].
17,21-dihydroxy-5beta-pregnane-3,11,20-trione is used to produce Urocortisone, cortisone.
17alpha,21-dihydroxypregnenolone is used to produce 11-deoxycortisol, 11b,17a,21-Trihydroxypreg-nenolone, 17alpha-hydroxypregnenolone.
21-hydroxypregnenolone is used to produce 11-deoxycorticosterone.
tetrahydrocortisol is used to produce Dihydrocortisol.
11-deoxycortisol is used to produce cortisol [PMID 1741400, 2592361, 9536209, 15755848].
17alpha-hydroxypregnenolone is used to produce 17alpha-hydroxyprogesterone [PMID 12205101]; 17alpha,21-dihydroxypregnenolone.
5alpha-pregnane-3,20-dione is used to produce 3alpha-hydroxy-5beta-pregnan-20-one, progesterone.
22b-Hydroxycholesterol is used to produce (20R,22R)-20,22-dihydroxycholesterol.
(20R)-17alpha,20-dihydroxycholesterol is used to produce 17alpha-hydroxypregnenolone, 4-methylpentanal.
5beta-dihydroaldosterone is used to produce 3alpha,11beta,21-Trihydroxy-20-oxo-5beta-pregnan-18-al, aldosterone.
Tetrahydrocorticosterone is used to produce 11b,21-Dihydroxy-5b-pregnane-3,20-dione, 3a,21-Dihydroxy-5b-pregnane-11,20-dione.
AKR1C4 controls production of 11b,21-Dihydroxy-5b-pregnane-3,20-dione, 17,21-dihydroxy-5beta-pregnane-3,11,20-trione, 21-Hydroxy-5b-pregnane-3,11,20-trione, 3alpha,11beta,21-Trihydroxy-20-oxo-5beta-pregnan-18-al, 3alpha-hydroxy-5beta-pregnan-20-one, 5alpha-pregnane-3,20-dione, Dihydrocortisol, Tetrahydrocorticosterone, Urocortisone, tetrahydrocortisol.
AKR1D1 controls production of 17,21-dihydroxy-5beta-pregnane-3,11,20-trione, Dihydrocortisol, aldosterone, cortisol, cortisone, progesterone; 5alpha-pregnane-3,20-dione [PMID 18624455].
CYP11A1 controls production of (20R,22R)-20,22-dihydroxycholesterol [PMID 3024157, 9578606]; 17alpha-hydroxypregnenolone, 20-hydroxycholesterol, 22b-Hydroxycholesterol; pregnenolone [PMID 11226075, 16054388, 16232916, 19900470]; 4-methylpentanal [PMID 16232916].
CYP11B1 controls production of 11b,17a,21-Trihydroxypreg-nenolone, 18-hydroxycorticosterone, 21-Deoxycortisol; corticosterone [PMID 16054388]; cortisol [PMID 1741400, 2592361, 9536209, 16054388, 19900470, 22172629].
CYP11B2 controls production of 11b-Hydroxyprogesterone; aldosterone [PMID 1741400, 2256920, 2592361, 12525251, 12783697, 15731365 and 4 more].
CYP17A1 controls production of (20R)-17alpha,20-dihydroxycholesterol, 11b-Hydroxyprogesterone, acceptor, electron donor; 17alpha-hydroxyprogesterone [PMID 7893148, 10406467, 16030167, 17194026, 17386955, 21427057 and 1 more]; 17alpha-hydroxypregnenolone [PMID 7893148, 10406467, 16030167, 17194026, 17386955, 29100959].
CYP21A2 controls production of 17alpha,21-dihydroxypregnenolone, 17alpha-hydroxypregnenolone, 21-hydroxypregnenolone, acceptor, corticosterone, cortisol, water; 11-deoxycorticosterone [PMID 1864962, 3038528, 3487786, 16541276, 17194026, 18381579 and 1 more]; 11-deoxycortisol [PMID 1864962, 3038528, 3487786, 16541276, 18381579, 18381580].
HSD11B1 controls production of 3a,21-Dihydroxy-5b-pregnane-11,20-dione.
HSD11B2 controls production of cortisone [PMID 1885595, 2889032, 7859916, 11673786, 15466942, 17515840 and 2 more]; 11-dehydrocorticosterone.
HSD3B1 controls production of 11-deoxycorticosterone, 11-deoxycortisol, NADH, hydron; progesterone [PMID 1944309, 2243100, 2770297, 12832414, 16023337, 16054388]; 17alpha-hydroxyprogesterone [PMID 2243100, 12205101].
HSD3B2 controls production of 11b,17a,21-Trihydroxypreg-nenolone, cortisol.
11b-Hydroxyprogesterone reacts with electron donor.
21-Deoxycortisol reacts with acceptor, electron donor.
electron donor reacts with 17alpha-hydroxyprogesterone, dioxygen, pregnenolone, progesterone.
dioxygen reacts with progesterone.
NAD(+) reacts with pregnenolone.

Genes (11): AKR1C4, AKR1D1, CYP11A1, CYP11B1, CYP11B2, CYP17A1, CYP21A2, HSD11B1, HSD11B2, HSD3B1, HSD3B2
Small molecules (42): (20R)-17alpha,20-dihydroxycholesterol; (20R,22R)-20,22-dihydroxycholesterol; 11-dehydrocorticosterone; 11-deoxycorticosterone; 11-deoxycortisol; 11b,17a,21-Trihydroxypreg-nenolone; 11b,21-Dihydroxy-5b-pregnane-3,20-dione; 11b-Hydroxyprogesterone; 17,21-dihydroxy-5beta-pregnane-3,11,20-trione; 17alpha,21-dihydroxypregnenolone; 17alpha-hydroxypregnenolone; 17alpha-hydroxyprogesterone; 18-hydroxycorticosterone; 20-hydroxycholesterol; 21-Deoxycortisol; 21-Hydroxy-5b-pregnane-3,11,20-trione; 21-hydroxypregnenolone; 22b-Hydroxycholesterol; 3a,21-Dihydroxy-5b-pregnane-11,20-dione; 3alpha,11beta,21-Trihydroxy-20-oxo-5beta-pregnan-18-al; 3alpha-hydroxy-5beta-pregnan-20-one; 4-methylpentanal; 5alpha-pregnane-3,20-dione; 5beta-dihydroaldosterone; Dihydrocortisol; NAD(+); NADH; Tetrahydrocorticosterone; Urocortisone; acceptor; aldosterone; cholesterol; corticosterone; cortisol; cortisone; dioxygen; electron donor; hydron; pregnenolone; progesterone; tetrahydrocortisol; water